mmachc (ZFIN:ZDB-GENE-030131-3167)
GO-CAM causal activity model. Organism: Danio rerio.

Annotated activities:
- mmachc acts causally upstream of or within embryonic viscerocranium morphogenesis [PMID 25281006]